Kinetic measurements of one enzymatic reaction
Pseudomonas putida: 4-hydroxybenzaldehyde dehydrogenase (NADP+) (EC 1.2.1.96), pchA (Q59702). Source: The catabolism of 2,4-xylenol and p-cresol share the enzymes for the oxidation of para-methyl group in Pseudomonas putida NCIMB 9866 (PMID 23736872).
  - forward direction; rate law Michaelis-Menten; recombinant; pH 8, 30 °C; concentration(4-Hydroxybenzaldehyde) 2e-06 to 8e-05 M, Km(4-Hydroxybenzaldehyde) 3.57e-06 ± 3.2e-07 M, concentration(unknown compound) 0.0013 mg/ml, kcat/Km(4-Hydroxybenzaldehyde) 7.386e+04 ± 4987 M^-1 s^-1, concentration(NADP+) 0.0001 M, kcat 0.2637 ± 0.006 s^-1

Reaction: H2O + NADP+ + 4-Hydroxybenzaldehyde <-> H+ + NADPH + 4-Hydroxybenzoate (SABIO-RK)